Organism: Bos taurus
Type: enzyme
General function: Involved in hydrogen-exporting ATPase activity, phospho
Specific function: Catalytic subunit of the peripheral V1 complex of vacuolar ATPase (V-ATPase). V-ATPase is responsible for acidifying a variety of intracellular compartments in eukaryotic cells.

## Associated metabolites
Hydrogen

Protein: ATPase, H+ transporting, lysosomal 13kDa, V1 subunit G2 (gene ATP6V1G2, UniProt Q0VCV6, BMDBP01971)